SIN3B histone deacetylase complex
Organism: Homo sapiens
Complex Portal accession: CPX-3322
Also called: Sin3/HDAC corepressor complex; mSIN3B complex; SIN3B-like complex; Sin3/HDAC co-repressor complex

A histone deacetylation complex (HDAC) that negatively regulates gene expression especially of genes regulating G1/S and G2/M cell cycle transitions as well as cell differentiation. Interacts with the Rb family of proteins (RB [P06400], RBL1/p107 [P28749], and RBL2/p130 [Q08999]) and E2F4 (Q16254) downstream of the transcription start sites to repress the transcription of E2F target genes during cell cycle withdrawal. Probably does not directly bind to DNA but is recruited to gene promoters by specific transcription factor such as REST (Q13127), RB (P06400), HBP1 (O60381), the Myc-inhibitors MXI1 (P50539) and MAD1 (Q9Y6D9), Klf13 (Q9Y2Y9), FOXK1 (P85037) and FOXK2 (Q01167) as well as with the nuclear hormone repressors, N-CoR (O75376) and SMRT (Q9Y618) and/or SWI/SNF chromatin remodelling complexes. Binds H3K4me2 and H3K4me3 histones via subunits ING1 and ING2 and hypoacetylated histones via subunits RBBP4 and RBBP7. Unlike the SIN3A complex (CPX-3321) it is only found in differentiated cells. May include several accessory proteins such as BAHCC1 (Q9P281), BBX (Q8WY36), IRS4 (O14654), PHF23 (Q9BUL5), SAP18 (O00422) and TNRC18 (O15417).

Properties: MW: approx 1.2 MDa

Gene Ontology: histone binding (GO:0042393); Sin3-type complex (GO:0070822); nucleus (GO:0005634); negative regulation of cell migration (GO:0030336); negative regulation of transcription by RNA polymerase II (GO:0000122); histone deacetylase activity (GO:0004407)

Components:
SIN3B (Paired amphipathic helix protein Sin3b, UniProt O75182)
SAP30 (Histone deacetylase complex subunit SAP30, UniProt O75446)
ARID4A (AT-rich interactive domain-containing protein 4A, UniProt P29374)
RBBP4 (Histone-binding protein RBBP4, UniProt Q09028)
HDAC1 (Histone deacetylase 1, UniProt Q13547)
RBBP7 (Histone-binding protein RBBP7, UniProt Q16576)
ARID4B (AT-rich interactive domain-containing protein 4B, UniProt Q4LE39)
BRMS1L (Breast cancer metastasis-suppressor 1-like protein, UniProt Q5PSV4)
HDAC2 (Histone deacetylase 2, UniProt Q92769)
SAP130 (Histone deacetylase complex subunit SAP130, UniProt Q9H0E3)
ING2 (Inhibitor of growth protein 2, UniProt Q9H160)
SUDS3 (Sin3 histone deacetylase corepressor complex component SDS3, UniProt Q9H7L9)
SAP30L (Histone deacetylase complex subunit SAP30L, UniProt Q9HAJ7)
BRMS1 (Breast cancer metastasis-suppressor 1, UniProt Q9HCU9)
ING1 (Inhibitor of growth protein 1, UniProt Q9UK53)

EC: 3.5.1.98
Rhea reactions: RHEA:58196
Evidence: biological system reconstruction evidence based on inference from background scientific knowledge used in manual assertion (ECO:0005547)
References: PMID 24189169, PMID 11238380, PMID 14559996, PMID 20142042, PMID 33800128